Organism: Azotobacter vinelandii (strain DJ / ATCC BAA-1303)

Member: 7-cyano-7-deazaguanine synthase, gene queC (Avin_36600), UniProt C1DRE9, EC 6.3.4.20
  7-carboxy-7-carbaguanine + NH4(+) + 2 ATP => 7-cyano-7-carbaguanine + 2 AMP + 2 diphosphate + 2 H(+) [RHEA:27982]
  7-carboxy-7-carbaguanine + ATP + H(+) => 7-carboxyadenylyl-7-carbaguanine + diphosphate [RHEA:85175]
  7-carboxyadenylyl-7-carbaguanine + NH4(+) => 7-amido-7-carbaguanine + AMP + 2 H(+) [RHEA:85179]
  7-amido-7-carbaguanine + ATP => 7-iminomethyladenylyl-7-carbaguanine + diphosphate [RHEA:85183]
  7-iminomethyladenylyl-7-carbaguanine => 7-cyano-7-carbaguanine + AMP + H(+) [RHEA:85187]
  Cofactors: Zn(2+)
  Evidence for the pathway: by sequence model

Pathway: 7-cyano-7-deazaguanine biosynthesis (purine metabolism) in Azotobacter vinelandii (strain DJ / ATCC BAA-1303).
